Automatic matches of the figure's words to Homo sapiens gene names (unchecked): TNF, FAS, TRADD, FADD, BAX, MTOR, ATG101, ATG14, GPX4, STEAP3

Caption: The apoptotic pathway mainly includes TNF and Fas-mediated exogenous apoptotic pathway and mitochondrial-dependent endogenous pathway. Activation of caspase-3 is the key mechanism of apoptosis. Autophagy relies on lysosomes digesting damaged proteins or organelles contained in autophagosomes. LC3 is considered to be an essential protein involved in it. GPX4 and GSH have a synergistic effect. Moreover, GPX4 can inhibit the conversion of PUFAs-OH to PUFAs-OOH, thus inhibiting lipid oxidation. GPX4, glutathione peroxidase 4; GSH, glutathione.
Paper: Properties of flavonoids in the treatment of bladder cancer (Review). Yue Lv, et al. Exp Ther Med. 2022 Nov;24(5):676. PMC9522619, F2
Pathway figure: Properties of flavonoids in the treatment of bladder cancer (Review)
